Rcan2 (MGI:MGI:1858219)
Organism: Mus musculus
Type: Gene Ontology causal activity model

Annotated activities:
- Rcan2 acts causally upstream of or within locomotion involved in locomotory behavior (occurs in brain) [genetic interaction: PMID 16648267]
- Rcan2 acts causally upstream of or within calcineurin-NFAT signaling cascade (occurs in fibroblast) [genetic interaction, mutant phenotype: PMID 16648267]
- Rcan2 acts causally upstream of or within Notch signaling pathway [direct assay: PMID 23117660]
- Rcan2 acts causally upstream of or within response to stress [mutant phenotype: PMID 16648267]
- Rcan2 acts causally upstream of or within short-term memory (occurs in brain) [genetic interaction: PMID 16648267]
- Rcan2 acts causally upstream of or within calcineurin-NFAT signaling cascade (occurs in skeletal muscle tissue) [genetic interaction: PMID 16648267]
- Rcan2 acts causally upstream of or within response to oxidative stress (occurs in skeletal muscle tissue) [genetic interaction: PMID 16648267]
- Rcan2 acts causally upstream of or within calcineurin-NFAT signaling cascade (occurs in T cell) [genetic interaction: PMID 16648267]